Pathway figure: Astaxanthin as a Novel Mitochondrial Regulator: A New Aspect of Carotenoids, beyond Antioxidants
Paper: Astaxanthin as a Novel Mitochondrial Regulator: A New Aspect of Carotenoids, beyond Antioxidants. Yasuhiro Nishida, et al. Nutrients. 2022 Jan;14(1):107. PMC8746862, F3

Caption: AX partially induces the antioxidant defense system while inhibiting the ROS-mediated inflammatory signaling pathway. AX inhibits ROS-mediated activation of canonical NFκB signaling and related signals such as JAK/STAT3. Consequently, the induction of pro-inflammatory cytokine gene expression is suppressed, resulting in attenuation of inflammatory signals. On the other hand, AX produces partial activation of Nrf2 via dissociation of Nrf2/Keap-1 by electrophiles, and/or other pathways. Consequently, antioxidant enzymes are induced and act in an anti-inflammatory function in vivo. Thus, AX suppresses the exacerbation cycle of chronic inflammation and shifts the cycle toward improvement. The regulation of these inflammation-related signaling pathways by AX involve a mixture of acute-phase responses to AX that result from ROS scavenging, modulation of phosphorylation and protein modifications related to the regulation of intracellular Redox balance, modulation of adaptor protein association with receptors, and the more chronic induction of gene expression mediated by these results. In this figure, lipid rafts and precise and detailed signal pathways are not shown to avoid complications. In particular, it has been reported that AX affects the points indicated by the orange arrows. This figure was adapted from the reference [,].
